Automatic matches of the figure's words to Homo sapiens gene names (unchecked): MIR301A, CPEB1, SIRT1, SOX2

Caption: Figure
Paper: miR-301 regulates the SIRT1/SOX2 pathway via CPEB1 in the breast cancer progression. Yanjing Jia, et al. Mol Ther Oncolytics. 2021 Sep 24;22:13-26. PMC8313741, AF1
Pathway figure: miR-301 regulates the SIRT1/SOX2 pathway via CPEB1 in the breast cancer progression
